# Dcc (DCC netrin 1 receptor)

Organism: Mus musculus
Source: PhosphoSitePlus regulatory sites

Modified sites with a known effect (1):
- Y1420 phosphorylation: TEDPASVyEQDDLSE | domain Neogenin_C | process: neural plasticity | PMID 37572323

Protein type: Immunoglobulin superfamily; Membrane protein, integral; Receptor, misc.; Tumor suppressor
UniProt: P70211
